Ebolavirus polymerase cofactor VP35
KEGG ortholog K25334
Symbol: VP35

Pathways
- Viral genome structure (map03230)
- Viral replication (map03240)
- Virion - Ebolavirus, Lyssavirus and Morbillivirus (map03265)

Functional classification
- KEGG Orthology (KO) > Brite Hierarchies > Viral protein families > Viral proteins
- Viral proteins > -ssRNA viruses > Ebolavirus

References
- Bukreyev AA et al. The VP35 and VP40 proteins of filoviruses. Homology between Marburg and Ebola viruses. FEBS Lett 322:41-6 (1993) PMID:8482365
